Pathway figure: Schematic illustration of NGF activation of KOR P2 during RA-induced neuronal differentiation of P19
Paper: Epigenetic regulation of kappa opioid receptor gene in neuronal differentiation. Sung Wook Park, et al. Neuroscience. ;151(4):1034-1041. PMC2265776, F7
Candidate Homo sapiens genes, from OCR of the figure and alias matching: PLCD1, PLCD3, NGFR, PLCB4, NGF, MAPK1, PIK3R5, PLCE1, PLCB2, PIK3CA, PIK3R3, PLCB3, PIK3CD, TFAP2B, MAPK3, PIK3R6, PLCG2, PIK3CG, PIK3CB, NTRK1, OPRK1, PLCG1, PLCB1, PLCZ1, PIK3R4, PLCD4

Caption: A schematic illustration of NGF activation of KOR P2 during RA-induced neuronal differentiation of P19. In the absence of NGF, P2 is in a heterochromatin conformation marked by histone H3 K9 methylation (K9-me2). NGF can stimulate TrkA receptor and p75 NGFR. The p75 NGFR, but not TrkA, is induced in early differentiating P19, resulting in activation of intracellular signaling molecules such as Erk1/2, PLC, and PI3 kinase. In the P19 system, it is PI3 kinase pathway that is responsible for AP2β activation. Erk1/2 pathway is unclear, depicted with a question mark. PLC is not involved in AP2β. Activated AP2β increasingly binds to KOR P2, triggering epigenetic changes reflected by histone H3 K4 methylation (K4-me2), dissociation of HP1α and formation of RNA polII pre-initiation complex. KOR c is then actively transcribed in NGFR-expressing neurons.
